AMOT (angiomotin)
Signalling relations curated in SPIKE. Organism: Homo sapiens.

- Upstream: ATM regulates (effect not stated) AMOT by phosphorylation [Matsuoka 2007, PMID 17525332]